B4GALT6 (Homo sapiens): relations recorded in Comparative Toxicogenomics Database
Pathway Commons computed the links between genes from records about chemicals. Many just mean that two genes share a chemical or a treatment in the cited papers.

B4GALT6 is affected by 2-palmitoylglycerol [PMID 37199045]; CGP 52608 [PMID 28238834]; N(alpha)-methyl-L-tryptophan [PMID 31054353]; aflatoxin M1 [PMID 30928695]; aristolochic acid A [PMID 33212167]; bicalutamide [PMID 16631469]; bortezomib [PMID 20977926]; butanal [PMID 26079696]; calcitriol [PMID 16002434]; cyclosporin A [PMID 25562108]; iron dichloride [PMID 35984750]; methyl methanesulfonate [PMID 23649840]; methylmercury chloride [PMID 28001369]; paracetamol [PMID 21420995]; silicon dioxide [PMID 19073995, 25351596, 25895662]; sodium arsenite [PMID 28595984, 34032870]; temozolomide [PMID 31758290]; trichostatin A [PMID 24935251]; valproic acid [PMID 29154799].
B4GALT6 is in a complex with RORA.